Reactions and enzymes of one metabolic pathway
1. S-adenosyl-L-homocysteine + H2O = L-homocysteine + adenosine
   enzyme: adenosylhomocysteinase (EC 3.3.1.1); S-adenosylhomocysteine deaminase (EC 3.5.4.28); adenosylhomocysteinase (EC 3.13.2.1) [Homo sapiens AHCY; Mus musculus Ahcy; Saccharomyces cerevisiae S288C SAH1; Arabidopsis thaliana SAHH1, SAHH2]
   note: multi-step reaction; natural substrates, multi-step reaction
   ids: KEGG R00192; MetaCyc ADENOSYLHOMOCYSTEINASE-RXN; SABIO-RK 738,8119; BRENDA BR16046
2. 5-methyltetrahydropteroyltri-L-glutamate + L-homocysteine = tetrahydropteroyltri-L-glutamate + L-methionine
   enzyme: methionine synthase (EC 2.1.1.13) [Homo sapiens MTR; Mus musculus Mtr; Escherichia coli K-12 metH]; 5-methyltetrahydropteroyltriglutamate-homocysteine S-methyltransferase (EC 2.1.1.14) [Saccharomyces cerevisiae S288C MET6; Escherichia coli K-12 metE; Arabidopsis thaliana MS1, MS2, MS3; Bacillus subtilis subsp. subtilis str. 168 metE]
   note: natural substrates
   ids: KEGG R04405; MetaCyc HOMOCYSMET-RXN; BRENDA BR40568
3. ATP + L-methionine + H2O = phosphate + diphosphate + S-adenosyl-L-methionine
   enzyme: methionine adenosyltransferase (EC 2.5.1.6) [Homo sapiens MAT1A, MAT2A; Mus musculus Mat1a, Mat2a; Saccharomyces cerevisiae S288C SAM1, SAM2; Escherichia coli K-12 metK; Arabidopsis thaliana SAM1, SAM2, METK3, METK4; Bacillus subtilis subsp. subtilis str. 168 metK]
   note: possibly intermediate (triphosphate, see [CPD:C00536]); natural substrates
   ids: KEGG R00177; MetaCyc S-ADENMETSYN-RXN; SABIO-RK 96; BRENDA BR47590
Gene names in square brackets are Swiss-Prot proteins with that EC number.

Pathway: S-adenosyl-L-methionine salvage II (MetaCyc pathway; reactions matched in BKMS-react)